Reaction: 3 Malonyl-CoA + Hexanoyl-CoA <-> 4 Coenzyme A + 4 CO2 + Olivetol (SABIO-RK)

Cannabis sativa: 3,5,7-trioxododecanoyl-CoA synthase (EC 2.3.1.206), OLS (B1Q2B6). Source: Characterization of olivetol synthase, a polyketide synthase putatively involved in cannabinoid biosynthetic pathway (PMID 19454282).
  - Malonyl-CoA + Hexanoyl-CoA => Coenzyme A + Olivetol + CO2; tissue leaf; rate law Michaelis-Menten; recombinant; pH 5.5, 30 °C; concentration(Malonyl-CoA) 0.0002 M, kcat/Km(Hexanoyl-CoA) 1013 M^-1 s^-1, kcat 0.05767 s^-1, Km(Hexanoyl-CoA) 5.69e-05 M